Caption: Inter-individual mRNA expression variances in the transforming growth factor-beta (TGF-β) signaling pathway in rheumatoid arthritis (RA) compared with normal control (NC). The graph shows genes affected by significant intra-group inter-individual mRNA expression variances in RA compared with NC (P ≤ 0.05; Bonferroni/Holm corrected Brown-Forsythe version of the Levene test; labeled in red) in the Kyoto Encyclopedia of Genes and Genomes (KEGG) TGF-β signaling pathway. Among the three TGF-β family sub-pathways, the classical TGF-β sub-pathway is significantly affected by gene expression variances (P ≤ 0.15, χ2 test; indicated in red). TGF-β-regulated cellular processes with potential influence on or relevance for RA pathogenesis (for example, angiogenesis and cell survival) are labeled in blue.
Paper: Identification of intra-group, inter-individual, and gene-specific variances in mRNA expression profiles in the rheumatoid arthritis synovial membrane. René Huber, et al. Arthritis Res Ther. 2008;10(4):R98-R98. PMC2575612, F3
Pathway figure: Inter-individual mRNA expression variances in the transforming growth factor-beta (TGFB) signaling pathway in rheumatoid arthritis (RA) compared with normal control (NC)
